transcription factor Dp-1
KEGG ortholog K04683
Symbol: TFDP1

[Pathways]
  Polycomb repressive complex (map03083)
  Cell cycle (map04110)
  TGF-beta signaling pathway (map04350)

[Functional classification]
  KEGG Orthology (KO) > Brite Hierarchies > Protein families: genetic information processing > Transcription factors
  KEGG Orthology (KO) > Brite Hierarchies > Protein families: genetic information processing > Chromosome and associated proteins
  Transcription factors > Eukaryotic type > Helix-turn-helix > Fork head/winged helix cell cycle-controlling factors, DP
  Chromosome and associated proteins > Eukaryotic type > Histone modification proteins > Polycomb repressive complex (PRC) and associated proteins > Noncanonical PRC1 (PRC1.6)

[Genes in model organisms]
  Homo sapiens (human): TFDP1
  Mus musculus (house mouse): Tfdp1
  Drosophila melanogaster (fruit fly): Dp
  Caenorhabditis elegans (nematode): dpl-1
  Arabidopsis thaliana (thale cress): DPA, DPB
  Rattus norvegicus (rat): Tfdp1
  Danio rerio (zebrafish): tfdp1b, tfdp1a
  Oryza sativa japonica (Japanese rice): 4325274, 4331648, 4348723

[References]
  Yasui K et al. Association of over-expressed TFDP1 with progression of hepatocellular carcinomas. J Hum Genet 48:609-13 (2003) doi:10.1007/s10038-003-0086-3
  Korenjak M et al. Native E2F/RBF complexes contain Myb-interacting proteins and repress transcription of developmentally controlled E2F target genes. Cell 119:181-93 (2004) doi:10.1016/j.cell.2004.09.034
